S-(4-Bromophenyl)-L-cysteine
KEGG compound C03900

## Properties
  Formula: C9H10BrNO2S
  Exact mass: 274.9616
  Mol weight: 276.15

## Reactions
  S-(4-Bromophenyl)-L-cysteine + 2-Oxoglutarate <=> 3-[(4-Bromophenyl)sulfanyl]-2-oxopropanoate + L-Glutamate (R04338, EC 2.6.1.75)

## Cross-references
  PubChem: 6632
  ChEBI: 17736
  J-GLOBAL: J562.239E
